mitochondrial large ribosomal subunit assembly (S.cerevisiae)
GO-CAM causal activity model. Organism: Saccharomyces cerevisiae S288C.
Gene products: 21S_RRNA, MRH4, MRM1, MRM2, MTG1, MTG2, PUS5, RRG9

Steps, upstream to downstream:
1. rRNA binding, enabled by RRG9 [sequence similarity: GO_REF:0000024]
   occurs in: mitochondrion [GO_REF:0000033]
   part of: mitochondrial large ribosomal subunit assembly [GO_REF:0000024]
   is causally upstream of, positive effect (+) step 3 (MRM1 rRNA (guanine-N1-)-methyltransferase activity) [sequence similarity: GO_REF:0000024]
2. pseudouridine synthase activity, enabled by PUS5 [direct assay: PMID 25219674]
   occurs in: mitochondrion [PMID 10756195]
   part of: rRNA modification [PMID 10756195]
   is causally upstream of, positive effect (+) step 3 (MRM1 rRNA (guanine-N1-)-methyltransferase activity) [direct assay: PMID 25219674]
3. rRNA (guanine-N1-)-methyltransferase activity, enabled by MRM1 [direct assay: PMID 8643404]
   occurs in: mitochondrion [PMID 8643404]
   part of: rRNA methylation [GO_REF:0000002]
   is causally upstream of, positive effect (+) step 4 (MRH4 mitochondrial ribosomal large subunit rRNA binding) [author statement without traceable support: PMID 8643404]
4. mitochondrial ribosomal large subunit rRNA binding, enabled by MRH4 [direct assay: PMID 24206665]
   occurs in: mitochondrial matrix [PMID 24206665]
   part of: mitochondrial large ribosomal subunit assembly [PMID 24206665]
   is constitutively upstream of step 5 (MTG1 mitochondrial ribosomal large subunit rRNA binding) [direct assay: PMID 24206665]
5. mitochondrial ribosomal large subunit rRNA binding, enabled by MTG1 [direct assay: PMID 40865570]
   input: 21S_RRNA [PMID 40865570]
   occurs in: mitochondrion [PMID 40865570]
   part of: mitochondrial large ribosomal subunit assembly [PMID 12808030]
   is causally upstream of, positive effect (+) step 6 (MRM2 rRNA (uridine-2'-O-ribose)-methyltransferase activity) [direct assay: PMID 40865570]
6. rRNA (uridine-2'-O-ribose)-methyltransferase activity, enabled by MRM2 [direct assay: PMID 11867542]
   occurs in: mitochondrial matrix [PMID 40865570]
   part of: mitochondrial large ribosomal subunit assembly [PMID 40865570]
   is constitutively upstream of step 7 (MTG2 GTPase activity) [direct assay: PMID 11867542]
7. GTPase activity, enabled by MTG2 [evidence: GO_REF:0000002]
   occurs in: mitochondrial matrix [PMID 15591131]
   part of: mitochondrial large ribosomal subunit assembly [PMID 15591131]